Organisms with evidence: Escherichia coli str. K-12 substr. MG1655, Solanum lycopersicum, Homo sapiens, Arabidopsis thaliana, Saccharomyces cerevisiae, Pseudomonas fluorescens, Cupriavidus necator H16, Alicycliphilus denitrificans, Synechococcus elongatus PCC 7942 = FACHB-805
Source: MetaCyc
The source copy stores no step order; order and directions below are inferred from shared metabolites.

Reaction steps:
1. L-glutamate + H+ => 4-aminobutanoate + CO2 (EC 4.1.1.15)
   enzyme: glutamate decarboxylase, gene not recorded
   enzyme: glutamate decarboxylase B [Escherichia coli], encoded by gadB (b1493); cofactors: pyridoxal 5'-phosphate; activated by chloride, fluoride, bromide; inhibited by chelidonate (competitive), acetylenedicarboxylate (competitive), azelate (competitive), malonate (competitive), chelidamate (competitive), gallate (competitive), suberate (competitive), 3-sulfanylpropanoate (competitive), oxalate (competitive), cyclogutamate, glutarate (competitive), pimelate (competitive), Cd2+, adipate (competitive), (4-bromo-1,3-phenylene)dimethanediol (competitive), Cu2+, phthalate (competitive), protocatechuate (competitive), 2-mercaptosuccinate (competitive), Hg2+, succinate (competitive), isophthalate (competitive), terephthalate (competitive), fumarate (competitive), 3,5-dihydroxybenzoate (competitive), Zn2+, (E)-glutaconate (competitive), maleate (competitive), 4,5-dihydroxyisophthalate (competitive); located in cytosol, membrane
   enzyme: glutamate decarboxylase A [Escherichia coli], encoded by gadA (b3517); cofactors: pyridoxal 5'-phosphate; activated by chloride ion, BR, F; inhibited by maleate (competitive), fumarate (competitive), 2-mercaptosuccinate (competitive), azelate (competitive), Hg2+, Cd2+, protocatechuate (competitive), succinate (competitive), (E)-glutaconate (competitive), 3,5-dihydroxybenzoate (competitive), cyclogutamate, malonate (competitive), isophthalate (competitive), oxalate (competitive), terephthalate (competitive), gallate (competitive), pimelate (competitive), (4-bromo-1,3-phenylene)dimethanediol (competitive), phthalate (competitive), suberate (competitive), adipate (competitive), 4,5-dihydroxyisophthalate (competitive), Zn2+, chelidamate (competitive), 3-sulfanylpropanoate (competitive), acetylenedicarboxylate (competitive), glutarate (competitive), Cu2+, chelidonate (competitive); located in cytosol
   enzyme: glutamate decarboxylase [Solanum lycopersicum], encoded by GAD (P54767)
   enzyme: glutamate decarboxylase [Homo sapiens], encoded by GAD2 (Q05329), GAD1 (Q99259); cofactors: pyridoxal 5'-phosphate
   enzyme: glutamate decarboxylase [Arabidopsis thaliana], encoded by GAD1, GAD2
   enzyme: glutamate decarboxylase [Saccharomyces cerevisiae], encoded by GAD1
2. 4-aminobutanoate + 2-oxoglutarate <=> succinate semialdehyde + L-glutamate (EC 2.6.1.19)
   enzyme: 4-aminobutyrate transaminase [Escherichia coli], encoded by gabT (b2662); cofactors: pyridoxal 5'-phosphate; inhibited by phenylhydrazine, carboxymethoxylamine, N-ethylmaleimide, Hg2+, 5,5'-dithio-bis-2-nitrobenzoate, gabaculine, hydroxylamine; located in cytosol
   enzyme: gamma-aminobutyrate transaminase [Saccharomyces cerevisiae], encoded by UGA1 (YGR019W); cofactors: pyridoxal 5'-phosphate
   enzyme: 4-aminobutyrate transaminase [Pseudomonas fluorescens], encoded by gabT (Q4KKA1)
   enzyme: 4-aminobutyrate aminotransferase [Escherichia coli], encoded by puuE (b1302); cofactors: pyridoxal 5'-phosphate; located in cytosol
   enzyme: 4-aminobutyrate aminotransferase [Ralstonia eutropha], encoded by gabT (Q0K2K2)
   enzyme: 4-aminobutyrate aminotransferase [Homo sapiens], encoded by ABAT (P80404); cofactors: pyridoxal 5'-phosphate; inhibited by vigabatrin; located in mitochondrial lumen
3. succinate semialdehyde + H2O + NAD+ => succinate + NADH + 2 H+ (EC 1.2.1.24)
   enzyme: succinate semialdehyde dehydrogenase [Homo sapiens], encoded by ALDH5A1 (P51649); activated by glutarate semialdehyde (allosteric); inhibited by 3-hydroxybenzaldehyde, Cu2+, Zn2+, disulfiram, Cr3+, Cd2+, Hg2+, 4-hydroxybenzaldehyde; located in mitochondrion
   enzyme: succinate semialdehyde dehydrogenase (NAD+) [Escherichia coli], encoded by sad (b1525); located in cytosol
   enzyme: succinate semialdehyde dehydrogenase, gene not recorded (protein succinic semialdehyde dehydrogenase); inhibited by AMP (competitive), NADH (competitive), ATP (noncompetitive), ADP, pyridoxal 5'-phosphate, 4-hydroxybenzaldehyde
   enzyme: succinate semialdehyde dehydrogenase [Solanum lycopersicum], encoded by SSR1 (B1Q3F6)
   enzyme: succinate-semialdehyde dehydrogenase (NAD+) [Escherichia coli], encoded by puuC (b1300); located in cytosol
   enzyme: succinate semialdehyde dehydrogenase, gene not recorded (protein NAD-dependent succinate semialdehyde dehydrogenase)
   enzyme: succinate-semialdehyde dehydrogenase (NAD+) [Alicycliphilus denitrificans], encoded by nmpF (A0A222FYW4)
   enzyme: succinate semialdehyde dehydrogenase (NAD+) [Arabidopsis thaliana], encoded by SSADH1
4. 2-oxoglutarate + L-glutamine + 2 reduced ferredoxin [iron-sulfur] cluster + 2 H+ => 2 L-glutamate + 2 oxidized ferredoxin [iron-sulfur] cluster (EC 1.4.7.1)
   enzyme: glutamate synthase, gene not recorded (protein glutamate synthase (ferredoxin-dependent))
   enzyme: glutamate synthase (ferredoxin) [Synechococcus elongatus], encoded by glsF (Q31PU9)
   enzyme: glutamate synthase [Arabidopsis thaliana], encoded by GLU1

Genes (17): gadB, gadA, GAD, GAD2, GAD1, gabT, UGA1, puuE, ABAT, ALDH5A1, sad, SSR1, puuC, nmpF, SSADH1, glsF, GLU1

Pathway name: GABA shunt II

Identifier: PWY-8346
Pathway class: 4-Aminobutanoate Degradation; L-glutamate Degradation
Sub-pathways: 4-aminobutanoate degradation I
Expected taxonomic range: Viridiplantae; Cyanobacteriota
